Candidate Homo sapiens genes, from OCR of the figure and alias matching: MYC, DPEP1, RELA, CCL5, CCL2, JAK2, GH1, IL6, IGF1R, IL18, THBD, PPARG, MMP3, MTOR, TNF, CAT, CASP3, GNB3, PON1, PPARA, SIRT1, NR3C2, AR, MAOA, MAPK3, IL10, ABCG2, CASP8, HTR2A, FABP2, XDH, ADIPOR1, HAS2

Caption: Potential therapeutic mechanisms of GGQLD in hyperuricemia. (A) Bubble chart of the top 35 signaling pathways screened by using the KEGG enrichment analysis. (B) Venn diagram showing the overlap genes between five types of pathways. (C) Protein–protein interaction and gene coexpression network.
Paper: Gegen Qinlian Decoction Ameliorates Hyperuricemia-Induced Renal Tubular Injury via Blocking the Inflammatory Signaling Pathway. Xiao-Jun Wang, et al. Front Pharmacol. 2021;12:665398. PMC8129546, F2
Pathway figure: Gegen Qinlian Decoction Ameliorates Hyperuricemia-Induced Renal Tubular Injury via Blocking the Inflammatory Signaling Pathway
